APP1 (Phosphatidate phosphatase APP1, P53933), Saccharomyces cerevisiae S288c

Lipid metabolism enzyme curated in SwissLipids (SLP:000001946). Curated reactions: 1.

1. H2O + 1,2-di-(9Z-octadecenoyl)-sn-glycero-3-phosphate => 1,2-di-(9Z-octadecenoyl)-sn-glycerol + phosphate (RHEA:43245)